EC 2.1.1.89: tetrahydrocolumbamine 2-O-methyltransferase

Class: Transferases (EC 2.-.-.-) > Transferring one-carbon groups (EC 2.1.-.-) > Methyltransferases (EC 2.1.1.-)
Reaction catalysed:
- (S)-tetrahydrocolumbamine + S-adenosyl-L-methionine = (S)-tetrahydropalmatine + S-adenosyl-L-homocysteine + H(+)
Rhea reactions: (S)-tetrahydrocolumbamine + S-adenosyl-L-methionine = (S)-tetrahydropalmatine + S-adenosyl-L-homocysteine + H(+) (RHEA:22536)
Comments:
- Involved in the biosynthesis of the berberine alkaloids.
Pathways recorded on its proteins:
- Alkaloid biosynthesis; palmatine biosynthesis; palmatine from columbamine (1)
- Alkaloid biosynthesis (1)

Swiss-Prot proteins (2 in 2 organisms):
- Coptis japonica (Japanese goldthread): Q8H9A8
- Papaver somniferum (Opium poppy): SOMT1 (I3V6A7)
